Arabidopsis thaliana: enzymatic reactions outside pathways, EC 5.1

Source: AraCyc

Reactions:
- L-alanyl-D-glutamate <=> L-alanyl-L-glutamate (EC 5.1.1.20; RXN0-5228)
   enzyme: AT3G18270.1, encoded by AT3G18270.1; evidence: computational
- L-aspartate <=> D-aspartate (EC 5.1.1.13; ASPARTATE-RACEMASE-RXN)
   enzyme: aspartate racemase, encoded by AT1G15410.1; evidence: computational
- (S)-3-hydroxybutanoyl-CoA <=> (3R)-3-hydroxybutanoyl-CoA (EC 5.1.2.3; 5.1.2.3-RXN)
   enzyme: 3-hydroxybutyryl-CoA epimerase, encoded by AT3G06860.1, AIM1 (AT4G29010.1); evidence: computational
- α-D-glucopyranose <=> β-D-glucopyranose (EC 5.1.3.3; ALDOSE-1-EPIMERASE-RXN; spontaneous)
   enzyme: aldose 1-epimerase, encoded by AT5G15140.1, AT3G01260.1, AT3G17940.1, AT3G47800.1; evidence: computational
- dTDP-4-dehydro-6-deoxy-α-D-glucopyranose <=> dTDP-4-dehydro-β-L-rhamnose (EC 5.1.3.13; DTDPDEHYDRHAMEPIM-RXN)
   enzyme: dTDP-4-dehydrorhamnose 3,5-epimerase, encoded by NRS/ER (AT1G63000.1); evidence: experimental, PMID 15020741
- (R)-methylmalonyl-CoA <=> (S)-methylmalonyl-CoA (EC 5.1.99.1; METHYLMALONYL-COA-EPIM-RXN)
   enzyme: methylmalonyl-CoA epimerase, encoded by AT5G57040.1; evidence: computational
- α-D-mannopyranose 6-phosphate <=> β-D-mannopyranose 6-phosphate (EC 5.1.3; RXN-14815; spontaneous)
   enzyme: D-mannose 6-phosphate 1-epimerase, encoded by AT5G14500.2, AT4G23730.3; evidence: computational
   enzyme: AT4G25900.1, encoded by AT4G25900.1; evidence: computational
   enzyme: AT3G01590.1, encoded by AT3G01590.1; evidence: computational
   enzyme: AT5G57330.1, encoded by AT5G57330.1; evidence: computational
   enzyme: AT3G61610.1, encoded by AT3G61610.1; evidence: computational
   enzyme: AT5G66530.1, encoded by AT5G66530.1; evidence: computational
- isopenicillin N <=> penicillin N (EC 5.1.1.17; 5.1.1.17-RXN)
   enzyme: isopenicillin-N epimerase, encoded by AT3G62130.1, AT5G26600.1; evidence: computational
- α-D-galactose 6-phosphate <=> β-D-galactose 6-phosphate (EC 5.1.3; RXN-14816; spontaneous)
   enzyme: D-galactose 6-phosphate 1-epimerase, encoded by AT4G23730.3, AT5G14500.2; evidence: computational
   enzyme: AT4G25900.1, encoded by AT4G25900.1; evidence: computational
   enzyme: AT3G01590.1, encoded by AT3G01590.1; evidence: computational
   enzyme: AT5G57330.1, encoded by AT5G57330.1; evidence: computational
   enzyme: AT5G66530.1, encoded by AT5G66530.1; evidence: computational
   enzyme: AT3G61610.1, encoded by AT3G61610.1; evidence: computational
- GDP-β-L-gulose <=> GDP-β-L-galactose (EC 5.1.3; RXN-7772)
   enzyme: GDP-L-gulose-3"-epimerase, encoded by GME (AT5G28840.1); evidence: experimental, PMID 12954627
- 7,8-dihydroneopterin <=> 7,8-dihydromonapterin (EC 5.1.99.8; RXN-10856)
   enzyme: 7,8-dihydroneopterin epimerase, encoded by AT3G11750.1; evidence: experimental, PMID 15107504. Note: The rate of this reaction was measured using a truncated form of the FOLB1 enzyme lacking the first 20 amino acids. At 30 deg C, the reaction proceeded at a rate of 0.2 μmol min^-1 mg -1 protein [PMID 15107504] for the reaction in the direction shown. The reverse reaction (DHM to DHN) occured at a rate of 0.08 μmol min^-1 mg -1 protein [PMID 15107504].
   enzyme: AT5G62980, encoded by AT5G62980.1; evidence: computational
   enzyme: AT3G21730, encoded by AT3G21730.1; evidence: computational
- (R)-NADPHX => (S)-NADPHX (EC 5.1.99.6; RXN-13142)
   enzyme: pyridoxamine-phosphate oxidase, encoded by AT5G49970.1; evidence: computational
